Methane metabolism in Cereibacter sphaeroides
Subsystem of Imam2013 - Metabolic network in Rhodobacter sphaeroides (iRsp1140) (BioModels MODEL1304240000), a genome-scale metabolic model of Cereibacter sphaeroides. It holds 6 reactions and 8 genes.

1. catalase
   Methanol + H2O2 -> Formaldehyde + 2 H2O  (cytosol)
   Genes: RSP_2380 or RSP_2779

2. glutathione-dependent formaldehyde-activating enzyme
   Glutathione + Formaldehyde -> S-(Hydroxymethyl)glutathione  (cytosol)
   Genes: RSP_2575

3. alcohol dehydrogenase class III
   S-(Hydroxymethyl)glutathione + NAD <-> S-Formylglutathione + NADH + H  (cytosol)
   Genes: RSP_2576

4. S-formylglutathione hydrolase
   S-Formylglutathione + H2O <-> Formate + Glutathione + H  (cytosol)
   Genes: RSP_0852

5. putative PQQ dehydrogenase protein
   Methanol + NAD <-> Formaldehyde + NADH + H  (cytosol)
   Genes: RSP_2578

6. 5,10-methylenetetrahydrofolate reductase
   5-Methyltetrahydrofolate + NADP <-> 5,10-Methylenetetrahydrofolate + NADPH + 2 H  (cytosol)
   Genes: RSP_2172 or RSP_2769

Genes: RSP_2380, RSP_2779, RSP_2575, RSP_2576, RSP_0852, RSP_2172, RSP_2769, RSP_2578